Dikicioglu2018 - Genome-scale metabolic model of Saccharomyces cerevisiae including comprehensive iron metabolism network (BioModels MODEL1709260000): Glycolysis / Gluconeogenesis
Organism: Saccharomyces cerevisiae S288C
16 reactions and 18 genes.
The model assigns no subsystems; reactions are grouped by the KEGG pathway of their KEGG reaction, so a group may be only a fragment of its pathway.

- acetate + ATP + CoA → acetyl-CoA + AMP + diphosphate in the nucleus. acetyl-CoA synthetase nuclear, encoded by ACS2 [YLR153C]. PMID 16857587.
- acetaldehyde + H+ + NADH → ethanol + NAD in the mitochondrion. mitochondrial alcohol dehydrogenase, encoded by ADH4 [YGL256W] or ADH3 [YMR083W]. PMID 12499363.
- acetaldehyde + H2O + NAD → acetate + 2 H+ + NADH in the mitochondrion. aldehyde dehydrogenase (acetylaldehyde, NAD), encoded by ALD4 [YOR374W]. PMID 15256563.
- acetate + ATP + CoA → acetyl-CoA + AMP + diphosphate in the mitochondrion. acetyl-CoA synthetase, encoded by ACS1 [YAL054C].
- acetaldehyde + H2O + NADP(+) → acetate + 2 H+ + NADPH in the mitochondrion. aldehyde dehydrogenase (acetylaldehyde, NADP), encoded by ALD5 [YER073W] or ALD4 [YOR374W]. PMID 15256563.
- 1,3-bisphospho-D-glycerate ⇌ 2,3-bisphospho-D-glyceric acid + H+ in the cytoplasm. diphosphoglyceromutase, encoded by GPM1 [YKL152C]. PMID 6313356.
- ATP + oxaloacetate → ADP + CO2 + phosphoenolpyruvate in the cytoplasm. phosphoenolpyruvate carboxykinase, encoded by PCK1 [YKR097W].
- 2-phospho-D-glyceric acid ⇌ H2O + phosphoenolpyruvate in the cytoplasm. enolase, encoded by ENO1 [YGR254W] or ENO2 [YHR174W]. PMID 7520111.
- ADP + H+ + phosphoenolpyruvate → ATP + pyruvate in the cytoplasm. pyruvate kinase, encoded by CDC19 [YAL038W] or PYK2 [YOR347C]. PMID 6185493.
- 1,3-bisphospho-D-glycerate + ADP ⇌ 3-phosphoglycerate + ATP in the cytoplasm. phosphoglycerate kinase, encoded by PGK1 [YCR012W]. PMID 6347186.
- 3-phosphoglycerate ⇌ 2-phospho-D-glyceric acid in the cytoplasm. phosphoglycerate mutase, encoded by GPM1 [YKL152C]. PMID 3033435.
- acetate + ATP + CoA → acetyl-CoA + AMP + diphosphate in the cytoplasm. acetyl-CoA synthetase, encoded by ACS1 [YAL054C] or ACS2 [YLR153C]. PMID 8910545.
- ethanol + NAD → acetaldehyde + H+ + NADH in the cytoplasm. alcohol dehydrogenase (ethanol to acetaldehyde), encoded by ADH2 [YMR303C]. PMID 12702265.
- acetaldehyde + H2O + NADP(+) → acetate + 2 H+ + NADPH in the cytoplasm. aldehyde dehydrogenase (acetaldehyde, NADP), encoded by ALD6 [YPL061W]. PMID 15256563.
- acetaldehyde + H+ + NADH → ethanol + NAD in the cytoplasm. alcohol dehydrogenase, (acetaldehyde to ethanol), encoded by ADH5 [YBR145W] or ADH1 [YOL086C]. PMID 12499363.
- acetaldehyde + H2O + NAD → acetate + H+ + NADH in the cytoplasm. acetaldehyde dehydrogenase, encoded by ALD2 [YMR170C].